Bezafibrate
organism not stated, Comparative Toxicogenomics Database, MeSH D001629

Bezafibrate results in increased activity of protein:
- PPARD, PPARG (PMID 12759900)
- LPL (PMID 10628360)
- PPARA (PMID 10933891)

Bezafibrate binds to protein:
- PPARA (PMID 11172467)
- PPARD (PMID 10753628)
- PPARG (PMID 24759758)

Bezafibrate results in decreased activity of protein:
- F7 (PMID 11461176)

Bezafibrate results in increased expression of:
- SERPINC1 (PMID 11461176)

Interactions in context:
- [Bezafibrate binds to and results in increased activity of PPARA protein] inhibits the reaction [IL1B protein results in decreased expression of ABCA1 mRNA] (PMID 12595494)
- Bezafibrate inhibits the reaction [AGT protein alternative form results in increased activity of RELA protein] (PMID 18660453)
- Bezafibrate inhibits the reaction [AGT protein alternative form results in increased expression of IL18 mRNA] (PMID 18660453)
- [CLOCK protein binds to BMAL1 protein] promotes the reaction [[PPARA protein binds to RXRA protein] promotes the reaction [Bezafibrate results in increased expression of SERPINE1 mRNA]] (PMID 20400680)
- Bezafibrate inhibits the reaction [EDN1 protein results in increased activity of RELA protein] (PMID 18660453)
- Bezafibrate inhibits the reaction [EDN1 protein results in increased expression of IL18 mRNA] (PMID 18660453)
- [Bezafibrate binds to and results in increased activity of PPARA protein] inhibits the reaction [IL1B protein results in decreased transport of Cholesterol] (PMID 12595494)
- Bezafibrate binds to and results in decreased activity of PPARA protein (PMID 12676649)
- Bezafibrate binds to and results in increased activity of PPARA protein (PMID 11341955, 11522680, 11687581)
- [PPARA protein binds to RXRA protein] promotes the reaction [Bezafibrate results in increased expression of SERPINE1 mRNA] (PMID 20400680)
- Bezafibrate binds to and results in increased activity of PPARD protein (PMID 17190905)
- Bezafibrate binds to and results in increased activity of PPARG protein (PMID 17190905, 18660453)
